EC 1.1.1.91: aryl-alcohol dehydrogenase (NADP+) (BRENDA) (part 2 of 2)

kcat:
- 0.00003 s-1 for NADP+ (mutant N15G/G37D/R38V/R39S, pH 8.3, 30°C); Ralstonia sp. [Lerchner 2013]
- 0.0025 s-1 for NADP+ (mutant G37D, pH 8.3, 30°C); Ralstonia sp. [Lerchner 2013]
- 0.0047 s-1 for (R)-1-phenylethanol (wild-type, pH 8.3, 30°C); Ralstonia sp. [Lerchner 2013]
- 0.0115 s-1 for (S)-1-phenylethanol (wild-type, pH 8.3, 30°C); Ralstonia sp. [Lerchner 2013]
- 0.022 s-1 for NAD+ (wild-type, pH 8.3, 30°C); Ralstonia sp. [Lerchner 2013]
- 0.023 s-1 for (S)-1-phenylethanol (mutant N15G/G37D/R38V/R39S/A86N/S88A, pH 8.3, 30°C); Ralstonia sp. [Lerchner 2013]
- 0.03 s-1 for NAD+ (mutant N15G/G37D/R38V/R39S/A86N/S88A, pH 8.3, 30°C); Ralstonia sp. [Lerchner 2013]
- 0.038 s-1 for NAD+ (mutant G37D, pH 8.3, 30°C); Ralstonia sp. [Lerchner 2013]
- 0.042 s-1 for (S)-1-phenylethanol (mutant N15G/G37D/R38V/R39S, pH 8.3, 30°C); Ralstonia sp. [Lerchner 2013]
- 0.08 s-1 for NAD+ (mutant N15G/G37D/R38V/R39S, pH 8.3, 30°C); Ralstonia sp. [Lerchner 2013]
- 0.37 s-1 for 4-nitrobenzaldehyde (pH 6.1, temperature not specified in the publication); Saccharomyces cerevisiae [Yang 2018]
- 0.77 s-1 for Heptanal (pH 6.1, temperature not specified in the publication); Saccharomyces cerevisiae [Yang 2018]
- 0.783 s-1 for (S)-1-phenylethanol (mutant G37D, pH 8.3, 30°C); Ralstonia sp. [Lerchner 2013]
- 0.83 s-1 for hexanal (pH 6.1, temperature not specified in the publication); Saccharomyces cerevisiae [Yang 2018]
- 1.07 s-1 for Heptanal (pH 6.1, temperature not specified in the publication); Saccharomyces cerevisiae [Yang 2018]
- 1.65 s-1 for NADP+ (wild-type, pH 8.3, 30°C); Ralstonia sp. [Lerchner 2013]
- 101 s-1 for crotonyl alcohol (at pH 8.0 and 55°C); Yokenella sp. WZY002 [Ying 2014]
- 11.16 s-1 for phenylacetaldehyde (pH 6.1, 30°C); Phanerodontia chrysosporium [Yang 2012]
- 11.16 s-1 for trans-cinnamaldehyde (pH 6.1, 30°C); Phanerodontia chrysosporium [Yang 2012]
- 11.17 s-1 for cinnamaldehyde (pH 6.1, temperature not specified in the publication); Phanerodontia chrysosporium [Yang 2018]
- 11.33 s-1 for NADPH (pH 6.1, 30°C); Phanerodontia chrysosporium [Yang 2012]
- 13.7 s-1 for (S)-2-octanol (isoform SDR A5, at pH 10.0 and 40°C); Cupriavidus necator [Magomedova 2016]
- 194 s-1 for NADP+ (with crotyl alcohol as cosubstrate, at pH 8.0 and 55°C); Yokenella sp. WZY002 [Ying 2014]
- 2 s-1 for NADH (pH 6.1, 30°C); Phanerodontia chrysosporium [Yang 2012]
- 2.3 s-1 for Heptanal (pH 6.1, temperature not specified in the publication); Phanerodontia chrysosporium [Yang 2018]
- 2.37 s-1 for 3,4-dimethoxybenzaldehyde (pH 6.1, temperature not specified in the publication); Saccharomyces cerevisiae [Yang 2018]
- 2.55 s-1 for 3,4-dimethoxybenzyl alcohol (pH 6.1, 30°C); Phanerodontia chrysosporium [Yang 2012]
- 2.56 s-1 for NADP+ (pH 6.1, 30°C); Phanerodontia chrysosporium [Yang 2012]
- 2.87 s-1 for hexanal (pH 6.1, temperature not specified in the publication); Saccharomyces cerevisiae [Yang 2018]
- 2.93 s-1 for 5-(hydroxymethyl)-2-furaldehyde (pH 6.1, 30°C); Phanerodontia chrysosporium [Yang 2012]
- 3.33 s-1 for 4-Hydroxy-3-methoxy-benzaldehyde (pH 6.1, 30°C); Phanerodontia chrysosporium [Yang 2012]
- 3.83 s-1 for 3-hydroxy-4-methoxy-benzaldehyde (pH 6.1, 30°C); Phanerodontia chrysosporium [Yang 2012]
- 360 s-1 for benzaldehyde (at pH 6.5 and 65°C); Yokenella sp. WZY002 [Ying 2014]
- 4.12 s-1 for hexanal (pH 6.1, temperature not specified in the publication); Phanerodontia chrysosporium [Yang 2018]
- 4.3 s-1 for (S)-2-octanol (isoform SDR B3, at pH 10.0 and 40°C); Cupriavidus necator [Magomedova 2016]
- 4.33 s-1 for 4-hydroxy-3-methoxy-benzyl alcohol (pH 6.1, 30°C); Phanerodontia chrysosporium [Yang 2012]
- 405 s-1 for crotonaldehyde (at pH 8.0 and 55°C); Yokenella sp. WZY002 [Ying 2014]
- 433 s-1 for NADP+ (with crotonaldehyde as cosubstrate, at pH 8.0 and 55°C); Yokenella sp. WZY002 [Ying 2014]
- 7.16 s-1 for benzaldehyde (pH 6.1, 30°C); Phanerodontia chrysosporium [Yang 2012]
- 7.17 s-1 for benzaldehyde (pH 6.1, temperature not specified in the publication); Phanerodontia chrysosporium [Yang 2018]
- 8.16 s-1 for 4-methoxybenzaldehyde (pH 6.1, 30°C); Phanerodontia chrysosporium [Yang 2012]
- 8.83 s-1 for 3,4-dimethoxybenzaldehyde (pH 6.1, temperature not specified in the publication); Phanerodontia chrysosporium [Yang 2018]
- 8.833 s-1 for 3,4-dimethoxybenzaldehyde (pH 6.1, 30°C); Phanerodontia chrysosporium [Yang 2012]
- 9.83 s-1 for 3,5-dimethoxybenzaldehyde (pH 6.1, 30°C); Phanerodontia chrysosporium [Yang 2012]
- 93.3 s-1 for benzyl alcohol (at pH 6.5 and 65°C); Yokenella sp. WZY002 [Ying 2014]

kcat/KM:
- 0.0001 mM-1 s-1 for NADP+ (mutant N15G/G37D/R38V/R39S, pH 8.3, 30°C); Ralstonia sp. [Lerchner 2013]
- 0.0011 mM-1 s-1 for NADP+ (mutant G37D, pH 8.3, 30°C); Ralstonia sp. [Lerchner 2013]
- 0.00115 mM-1 s-1 for (S)-1-phenylethanol (wild-type, pH 8.3, 30°C); Ralstonia sp. [Lerchner 2013]
- 0.0013 mM-1 s-1 for (S)-1-phenylethanol (mutant N15G/G37D/R38V/R39S/A86N/S88A, pH 8.3, 30°C); Ralstonia sp. [Lerchner 2013]
- 0.0047 mM-1 s-1 for (R)-1-phenylethanol (wild-type, pH 8.3, 30°C); Ralstonia sp. [Lerchner 2013]
- 0.0052 mM-1 s-1 for (S)-1-phenylethanol (mutant N15G/G37D/R38V/R39S, pH 8.3, 30°C); Ralstonia sp. [Lerchner 2013]
- 0.007 mM-1 s-1 for NAD+ (wild-type, pH 8.3, 30°C); Ralstonia sp. [Lerchner 2013]
- 0.0167 mM-1 s-1 for NAD+ (mutant G37D, pH 8.3, 30°C); Ralstonia sp. [Lerchner 2013]
- 0.038 mM-1 s-1 for NAD+ (mutant N15G/G37D/R38V/R39S/A86N/S88A, pH 8.3, 30°C); Ralstonia sp. [Lerchner 2013]
- 0.073 mM-1 s-1 for NAD+ (mutant N15G/G37D/R38V/R39S, pH 8.3, 30°C); Ralstonia sp. [Lerchner 2013]
- 0.166 mM-1 s-1 for 4-hydroxy-3-methoxy-benzyl alcohol (pH 6.1, 30°C); Phanerodontia chrysosporium [Yang 2012]
- 0.6 mM-1 s-1 for (S)-2-octanol (isoform SDR B3, at pH 10.0 and 40°C); Cupriavidus necator [Magomedova 2016]
- 0.65 mM-1 s-1 for (S)-1-phenylethanol (mutant G37D, pH 8.3, 30°C); Ralstonia sp. [Lerchner 2013]
- 1.8 mM-1 s-1 for (S)-2-octanol (isoform SDR A5, at pH 10.0 and 40°C); Cupriavidus necator [Magomedova 2016]
- 10 mM-1 s-1 for 5-(hydroxymethyl)-2-furaldehyde (pH 6.1, 30°C); Phanerodontia chrysosporium [Yang 2012]
- 10 mM-1 s-1 for NADH (pH 6.1, 30°C); Phanerodontia chrysosporium [Yang 2012]
- 11 mM-1 s-1 for crotonyl alcohol (at pH 8.0 and 55°C); Yokenella sp. WZY002 [Ying 2014]
- 11.16 mM-1 s-1 for phenylacetaldehyde (pH 6.1, 30°C); Phanerodontia chrysosporium [Yang 2012]
- 122 mM-1 s-1 for crotonaldehyde (at pH 8.0 and 55°C); Yokenella sp. WZY002 [Ying 2014]
- 2.33 mM-1 s-1 for 4-Hydroxy-3-methoxy-benzaldehyde (pH 6.1, 30°C); Phanerodontia chrysosporium [Yang 2012]
- 2.66 mM-1 s-1 for 3-hydroxy-4-methoxy-benzaldehyde (pH 6.1, 30°C); Phanerodontia chrysosporium [Yang 2012]
- 278 mM-1 s-1 for NADP+ (with crotyl alcohol as cosubstrate, at pH 8.0 and 55°C); Yokenella sp. WZY002 [Ying 2014]
- 283 mM-1 s-1 for NADPH (pH 6.1, 30°C); Phanerodontia chrysosporium [Yang 2012]
- 3.29 mM-1 s-1 for cinnamaldehyde (pH 6.1, temperature not specified in the publication); Phanerodontia chrysosporium [Yang 2018]
- 3.33 mM-1 s-1 for trans-cinnamaldehyde (pH 6.1, 30°C); Phanerodontia chrysosporium [Yang 2012]
- 32.33 mM-1 s-1 for NADP+ (wild-type, pH 8.3, 30°C); Ralstonia sp. [Lerchner 2013]
- 4.2 mM-1 s-1 for benzaldehyde (pH 6.1, temperature not specified in the publication); Phanerodontia chrysosporium [Yang 2018]
- 450 mM-1 s-1 for 3,5-dimethoxybenzaldehyde (pH 6.1, 30°C); Phanerodontia chrysosporium [Yang 2012]
- 5 mM-1 s-1 for benzaldehyde (pH 6.1, 30°C); Phanerodontia chrysosporium [Yang 2012]
- 6.6 mM-1 s-1 for benzyl alcohol (at pH 6.5 and 65°C); Yokenella sp. WZY002 [Ying 2014]
- 6.8 mM-1 s-1 for 3,4-dimethoxybenzyl alcohol (pH 6.1, 30°C); Phanerodontia chrysosporium [Yang 2012]
- 68 mM-1 s-1 for NADP+ (pH 6.1, 30°C); Phanerodontia chrysosporium [Yang 2012]
- 720 mM-1 s-1 for NADP+ (with crotonaldehyde as cosubstrate, at pH 8.0 and 55°C); Yokenella sp. WZY002 [Ying 2014]
- 733 mM-1 s-1 for 3,4-dimethoxybenzaldehyde (pH 6.1, 30°C); Phanerodontia chrysosporium [Yang 2012]
- 735.8 mM-1 s-1 for 3,4-dimethoxybenzaldehyde (pH 6.1, temperature not specified in the publication); Phanerodontia chrysosporium [Yang 2018]
- 899 mM-1 s-1 for benzaldehyde (at pH 6.5 and 65°C); Yokenella sp. WZY002 [Ying 2014]
- 90 mM-1 s-1 for 4-methoxybenzaldehyde (pH 6.1, 30°C); Phanerodontia chrysosporium [Yang 2012]

Specific activity:
- 89 species of plants from Bryophyta, Pteridophyta, Gymnosperms and Angiosperms examined, high levels of coniferyl alcohol dehydrogenase activity found among dicots and gymnosperms; Picea abies [Mansell 1976]
- coniferyl alcohol dehydrogenase is involved in the biosynthesis of wallbound phenolics and lignin; Medicago sativa [Dalkin 1990]
- effect of storage of breaker tomatoes for 20 days at various temperatures on the activity of enzymes of phenylpropanoid metabolism, aromatic alcohol dehydrogenase in enzyme unit (EU)/mg protein: 0°C: 23.2, 2°C: 29.2, 5°C: 10.9, 10°C: 4.7; Solanum lycopersicum [Rhodes 1977]
- specific activity is 0.831 U/mg protein; Picea abies [Mansell 1976]
- specific activity is 11.99 U/mg protein; Medicago sativa [Dalkin 1990]
- 0.011 µmol/min/mg; Nocardia asteroides [Kato 1990]

Function:
- evolution (function and phylogeny of the yeast Aad gene family reveals that only two genes of the family (AAD4 and AAD14) encode enzymatic activities on aliphatic and aryl-aldehydes, whereas the other five putative members are being pseudogenized); Saccharomyces cerevisiae [Yang 2018]
- evolution (natural single-base-pair substitutions, truncations, and deletions in the AAD gene family of yeast S288C, overview. Phylogenetic analysis); Saccharomyces cerevisiae [Yang 2018]
- evolution (phylogenetic analysis); Phanerodontia chrysosporium [Yang 2018]
- malfunction (natural single-base-pair substitutions, truncations, and deletions in the AAD gene family of yeast S288C, overview. No mutations in Asd14 detected. Yeast AAD overexpression does not increase yeast resistance to aryl-aldehyde compounds); Saccharomyces cerevisiae [Yang 2018]
- malfunction (natural single-base-pair substitutions, truncations, and deletions in the AAD gene family of yeast S288C, overview. Yeast AAD overexpression does not increase yeast resistance to aryl-aldehyde compounds); Saccharomyces cerevisiae [Yang 2018]
- physiological function (Phanerochaete chrysosporium Aad1p can reduce aryl-aldehyde derivatives to their corresponding less-toxic alcohol forms); Phanerodontia chrysosporium [Yang 2018]

Expression:
- yeast AAD gene expression is not induced by aryl-aldehydes; Saccharomyces cerevisiae [Yang 2018]

Source tissue:
- fruit; Solanum lycopersicum [Rhodes 1977]
- fruit body; Taiwanofungus camphoratus [Ken 2014]
- leaf; Saccharum officinarum [Alarcon 2019]
- mycelium; Neurospora crassa, Pleurotus pulmonarius [Gross 1969, Gutierrez 1994]
- root; Brassica napus subsp. rapifera [Rhodes 1975]
- seedling; Secale cereale, Triticum turgidum, Secale montanum, Secale sylvestre, Dasypyrum villosum, Triticum monococcum subsp. aegilopoides, Triticale turgidocereale, Elymus repens [Jaaska 1984]
- tuber; Solanum tuberosum [Davies 1973]

Variants:
- construction of a 46-residue N-terminal truncation mutant; Saccharomyces cerevisiae [Yang 2018]
- G37D (mutation in NADP+-binding site, strong decrease in activity with NADP+); Ralstonia sp. [Lerchner 2013]
- N15G/G37D/R38V/R39S (mutation in NADP+-binding site, strong decrease in activity with NADP+); Ralstonia sp. [Lerchner 2013]
- N15G/G37D/R38V/R39S/A86N/S88A (mutation in NADP+-binding site, strong decrease in activity with NADP+); Ralstonia sp. [Lerchner 2013]
- Y76C (site-directed mutagenesis); Phanerodontia chrysosporium [Yang 2018]

Subunits:
- x * 48000, SDS-PAGE; Saccharum officinarum [Alarcon 2019]
- dimer; Secale cereale [Jaaska 1984]
- hexamer (4 * 47000, SDS-PAGE); Phanerodontia chrysosporium [Muheim 1991]
- homodimer (2 * 36411, calculated from amino acid sequence); Yokenella sp. WZY002 [Ying 2014]
- homodimer (2 * 39000, SDS-PAGE); Yokenella sp. WZY002 [Ying 2014]
- monomer (1 * 39000, SDS-PAGE); Taiwanofungus camphoratus [Ken 2014]
- monomer (1 * 40580, MALDI-TOF mass spectrometry); Taiwanofungus camphoratus [Ken 2014]

Molecular weight:
- 280000 Da (gel filtration); Phanerodontia chrysosporium [Muheim 1991]
- 36411 Da; Yokenella sp. WZY002 [Ying 2014]
- 39000 Da (1 * 39000, SDS-PAGE); Taiwanofungus camphoratus [Ken 2014]
- 39000 Da (2 * 39000, SDS-PAGE); Yokenella sp. WZY002 [Ying 2014]
- 40000 Da (SDS-PAGE); Phanerodontia chrysosporium [Yang 2012]
- 40580 Da; Taiwanofungus camphoratus [Ken 2014]
- 47000 Da (4 * 47000, SDS-PAGE); Phanerodontia chrysosporium [Muheim 1991]
- 48000 Da (SDS-PAGE); Saccharum officinarum [Alarcon 2019]
- 75000 Da (gel filtration); Neurospora crassa, Yokenella sp. WZY002 [Gross 1969, Ying 2014]

pH optimum:
- 10.4 (oxidation activity); Phanerodontia chrysosporium [Yang 2012]
- 11 (for the oxidation reaction); Cupriavidus necator [Magomedova 2016]
- 6 (with veratraldehyde as substrate); Taiwanofungus camphoratus [Ken 2014]
- 6.1; Phanerodontia chrysosporium [Muheim 1991]
- 6.1 (assay at); Phanerodontia chrysosporium, Saccharomyces cerevisiae [Yang 2018]
- 6.4 (reduction activity); Phanerodontia chrysosporium [Yang 2012]
- 6.5 (for crotonaldehyde reduction); Yokenella sp. WZY002 [Ying 2014]
- 6.5 (for the reduction reaction); Cupriavidus necator [Magomedova 2016]
- 6.8 (aldehyde reduction); Neurospora crassa [Gross 1969]
- 6.8 (in imidazole buffer); Mycobacterium tuberculosis [Sloane 1973]
- 7.9; Saccharum officinarum [Alarcon 2019]
- 8 (for crotonyl alcohol oxidation); Yokenella sp. WZY002 [Ying 2014]
- 8.8 (alcohol oxidation); Neurospora crassa [Gross 1969]

pH range:
- 4-10 (at pH 8.0 and 10.0 the enzyme retains 62% activity, while the enzyme retains 13% activity at pH 4.0); Taiwanofungus camphoratus [Ken 2014]
- 4.7-9.2 (pH 4.7: 45% of maximal activity, pH 9.2: 20% of maximal activity, coniferyl alcohol dehydrogenase activity); Saccharum officinarum [Alarcon 2019]
- 6.1-8; Phanerodontia chrysosporium [Muheim 1991]
- 6.2-7.2 (in imidazole buffer); Mycobacterium tuberculosis [Sloane 1973]
- 7-8 (in phosphate buffer, activity of the enzyme is only one-half that shown in imidazole buffer); Mycobacterium tuberculosis [Sloane 1973]
- 7.1-8.5 (pH 7.1: about 45% of maximal activity, pH 8.5: about 20% of maximal activity, sinapyl alcohol dehydrogenase activity); Saccharum officinarum [Alarcon 2019]
- 7.9-8.5 (in Tris buffer, activity is about 40% as in imidazole buffer); Mycobacterium tuberculosis [Sloane 1973]

Temperature optimum:
- 20-22 °C; Saccharum officinarum [Alarcon 2019]
- 25 °C; Nocardia asteroides [Kato 1990]
- 30 °C; Neurospora crassa [Gross 1969]
- 37 °C (assay at); Phanerodontia chrysosporium [Yang 2012]
- 40 °C (isoform SDR A5); Cupriavidus necator [Magomedova 2016]
- 50 °C (isoform SDR B3); Cupriavidus necator [Magomedova 2016]
- 55 °C (for crotonyl alcohol oxidation); Yokenella sp. WZY002 [Ying 2014]
- 65 °C (for crotonaldehyde reduction); Yokenella sp. WZY002 [Ying 2014]

Temperature range:
- 15-50 °C (15°C: about 40% of maximal activity, 50°C: about 50% of maximal activity, sinapyl alcohol dehydrogenase activity); Saccharum officinarum [Alarcon 2019]
- 20-40 °C (20°C: maximal activity, 40°C: about 50% of maximal activity, coniferyl alcohol dehydrogenase activity); Saccharum officinarum [Alarcon 2019]
- 30-50 °C (by raising the temperature of the incubation mixture a linear increase of the reaction up to 55°C is noted, but the reaction over 45°C stops after 60-75 s); Neurospora crassa [Gross 1969]

Thermal stability:
- 55-65 °C (the enzyme shows moderate thermostability with a half-life of 6.2 h at 55°C and 1.5 h at 60°C. The activity loss at 65°C is relatively rapid, and the enzyme retains 30.8% of the initial activity after 30 min of heat treatment); Yokenella sp. WZY002 [Ying 2014]
- 58 °C (the enzyme's half-life of deactivation at 58°C is 4.2 min. There is no detectable enzyme activity when it is heated above 60°C); Taiwanofungus camphoratus [Ken 2014]

Storage:
- 0°C, potassium phosphate buffer pH 7.5, 1 mM mercaptoethanol, 2 weeks, no loss of activity; Neurospora crassa [Gross 1969]
- 4°C, 10 mM Tris/HCl pH 7.5, 6 days, 95% loss of activity; Phanerodontia chrysosporium [Muheim 1991]
- 4°C, 10 mM Tris/HCl pH 7.5, one month, 15% loss of activity; Phanerodontia chrysosporium [Muheim 1991]
- all buffers, standard buffer Tris-HCl , 5 mM mercaptoethanol and sucrose, 2.5 g/10 ml, in the final preparation, 2 weeks, little loss of activity; Solanum tuberosum [Davies 1973]

Organic solvents:
- DMSO (the enzyme retains 87.5% of the initial activity after 24 h of incubation with 20% (v/v) dimethyl sulfoxide and also remains active in 40% (v/v)); Yokenella sp. WZY002 [Ying 2014]
- Ethanol (the enzyme retains more than 49% of the initial activity in 20% (v/v) ethanol and also remains active in 40% (v/v)); Yokenella sp. WZY002 [Ying 2014]
- isopropanol (the enzyme retains more than 49% of the initial activity in 20% (v/v) isopropanol and also remains active in 40% (v/v)); Yokenella sp. WZY002 [Ying 2014]
- Methanol (the enzyme retains more than 49% of the initial activity in 20% (v/v) methanol and also remains active in 40% (v/v)); Yokenella sp. WZY002 [Ying 2014]

Crystal structure:
- crystal structure of the apoenzyme as well as its NADP+-bound state with resolutions down to 2.8 A. ADH displays a homotetrameric quaternary structure that can be described as a dimer of homodimers while in each subunit a seven-stranded parallel beta-sheet, flanked by three alpha-helices on each side, forms a Rossmann fold-type dinucleotide binding domain. NADP+ specificity is largely governed by the residues Asn15, Gly37, Arg38, and Arg39; Ralstonia sp. [Lerchner 2013]

Cloning:
- expressed in Escherichia coli as a His-tagged fusion protein; Phanerodontia chrysosporium [Yang 2012]
- expressed in Escherichia coli BL21(DE3) cells; Yokenella sp. WZY002 [Ying 2014]
- expressed in Escherichia coli Top10 cells; Cupriavidus necator [Magomedova 2016]
- expressed in Saccharomyces cerevisiae; Taiwanofungus camphoratus [Ken 2014]
- gene AAD1, phylogenetic analysis, subcloning of tagged PcAAD4 into the multicopy YEplac195 plasmid under the control of the strong constitutive PGK1 promoter and recombinant expression in Saccharomyces wild-type strain BY4741, activity in BY4741 cell crude extracts expressing PcAad1p is 2fold higher than that of the blank-plasmid control; Phanerodontia chrysosporium [Yang 2018]
- gene AAD14, phylogenetic analysis, subcloning of tagged ScAAD14 into the multicopy YEplac195 plasmid under the control of the strong constitutive PGK1 promoter and recombinant expression in Saccharomyces wild-type strain BY4741, the enzyme activity in cells expressing ScAd14p does not significantly differ from control; Saccharomyces cerevisiae [Yang 2018]
- gene AAD4, phylogenetic analysis, subcloning of tagged ScAAD4 into the multicopy YEplac195 plasmid under the control of the strong constitutive PGK1 promoter and recombinant expression in Saccharomyces wild-type strain BY4741, the enzyme activity in cells expressing ScAd4p does not significantly differ from control; Saccharomyces cerevisiae [Yang 2018]

Purification:
- DEAE Sepharose column chromatography, phenyl Sepharose column chromatography, and Superdex 200 gel filtration; Yokenella sp. WZY002 [Ying 2014]
- Ni-NTA column chromatography; Taiwanofungus camphoratus [Ken 2014]
- Ni-Sepharose column chromatography; Cupriavidus necator [Magomedova 2016]
- partial; Solanum tuberosum [Davies 1973]
- using Ni-NTA chromatography; Phanerodontia chrysosporium [Yang 2012]

Names used:
- AAD; Taiwanofungus camphoratus [Ken 2014]
- AAD1; Phanerodontia chrysosporium [Yang 2018]
- AAD14; Saccharomyces cerevisiae [Yang 2018]
- Aad14p; Saccharomyces cerevisiae [Yang 2018]
- Aad1p; Phanerodontia chrysosporium [Yang 2012, Yang 2018]
- AAD4; Saccharomyces cerevisiae [Yang 2018]
- Aad4p; Saccharomyces cerevisiae [Yang 2018]
- ADH; Yokenella sp. WZY002 [Ying 2014]
- aryl-alcohol dehydrogenase; Phanerodontia chrysosporium, Saccharomyces cerevisiae [Yang 2012, Yang 2018]
- coniferyl alcohol dehydrogenase; Saccharum officinarum [Alarcon 2019]
- PcAad1p; Phanerodontia chrysosporium [Yang 2018]
- ScAad14p protein; Saccharomyces cerevisiae [Yang 2018]
- ScAad4p protein; Saccharomyces cerevisiae [Yang 2018]
- SDR A5; Cupriavidus necator [Magomedova 2016]
- SDR B3; Cupriavidus necator [Magomedova 2016]
- short-chain dehydrogenase/reductase; Cupriavidus necator [Magomedova 2016]

References:
[Kato 1990] Kato, N.; Konishi, H.; Masuda, M.; Joung, E.H.; Shimao, M.; Sakazawa, C. Reductive transformation of benzoate by Nocardia asteroides and hormoconis resinae (1990), J. Ferment. Bioeng., 69, 220-223.
[Dalkin 1990] Dalkin, K.; Edwards, R.; Edington, B.; Dixon, R.A. Stress responses in alfalfa (Medicago sativa L.). I. Induction of phenylpropanoid biosynthesis and hydrolytic enzymes in elicitor-treated cell suspension cultures (1990), Plant Physiol., 92, 440-446.
[Jaaska 1984] Jaaska, V.; Jaaska, V. Isoenzymes of aromatic alcohol dehydrogenase in rye and triticale (1984), Biochem. Physiol. Pflanz., 179, 21-30.
[Davies 1973] Davies, D.D.; Ugochukwu, E.N.; Patil, K.D.; Towers, G.H.N. Aromatic alcohol dehydrogenase from potato tubers (1973), Phytochemistry, 12, 531-536.
[Gross 1969] Gross, G.G.; Zenk, M.H. Reduction of aromatic acids to aldehydes and alcohols in the cell-free system. 2. Purification and properties of aryl-alcohol: NADP-oxidoreductase from Neurospora crassa (1969), Eur. J. Biochem., 8, 420-425.
[Rhodes 1975] Rhodes, Michael J.C.; Wooltorton, Leonard S.C. Enzymes involved in the reduction of ferulic acid to coniferyl alcohol during the aging of disks of swede root tissue (1975), Phytochemistry, 14, 1235-1240.
[Rhodes 1977] Rhodes, Michael J.C.; Wooltorton, Leonard S.C. Changes in the activity of enzymes of phenylpropanoid metabolism in tomatoes stored at low temperatures (1977), Phytochemistry, 16, 655-659.
[Mansell 1976] Mansell, Richard L.; Barbel, Gareth R.; Zenk, Meinhart H. Multiple forms and specificity of coniferyl alcohol dehydrogenase from cambial regions of higher plants (1976), Phytochemistry, 15, 1849-1853.
[Sloane 1973] Sloane, N.H. Metabolites of p-aminobenzoic acid. 5. Isolation and properties of p-aminobenzyl alcohol dehydrogenase (1973), Biochim. Biophys. Acta, 327, 11-19.
[Muheim 1991] Muheim, A.; Waldner, R.; Sanglard, D.; Reiser, J.; Schoemaker, H.E.; Leisola, M.S. Purification and properties of an aryl-alcohol dehydrogenase from the white-rot fungus Phanerochaete chrysosporium (1991), Eur. J. Biochem., 195, 369-375.
[Gutierrez 1994] Gutierrez, A.; Caramelo, L.; Prieto, A.; Martinez, M.J.; Martinez, A.T. Anisaldehyde production and aryl-alcohol oxidase and dehydrogenase activities in ligninolytic fungi of the genus Pleurotus (1994), Appl. Environ. Microbiol., 60, 1783-1788.
[Yang 2012] Yang, D.D.; Francois, J.M.; de Billerbeck, G.M. Cloning, expression and characterization of an aryl-alcohol dehydrogenase from the white-rot fungus Phanerochaete chrysosporium strain BKM-F-1767 (2012), BMC Microbiol., 12, 126.
[Ying 2014] Ying, X.; Wang, Y.; Xiong, B.; Wu, T.; Xie, L.; Yu, M.; Wang, Z. Characterization of an allylic/benzyl alcohol dehydrogenase from Yokenella sp. strain WZY002, an organism potentially useful for the synthesis of alpha,beta-unsaturated alcohols from allylic aldehydes and ketones (2014), Appl. Environ. Microbiol., 80, 2399-2409.
[Lerchner 2013] Lerchner, A.; Jarasch, A.; Meining, W.; Schiefner, A.; Skerra, A. Crystallographic analysis and structure-guided engineering of NADPH-dependent Ralstonia sp. alcohol dehydrogenase toward NADH cosubstrate specificity (2013), Biotechnol. Bioeng., 110, 2803-2814.
[Ken 2014] Ken, C.; Chang, C.; Wen, L.; Huang, J.; Lin, C. Biochemical characterization of a functional recombinant aryl-alcohol dehydrogenase from Taiwanofungus camphorata (2014), Bot. Stud., 55, 14.
[Magomedova 2016] Magomedova, Z.; Grecu, A.; Sensen, C.W.; Schwab, H.; Heidinger, P. Characterization of two novel alcohol short-chain dehydrogenases/reductases from Ralstonia eutropha H16 capable of stereoselective conversion of bulky substrates (2016), J. Biotechnol., 221, 78-90.
[Alarcon 2019] Alarcon, B.; de Armas, R.; Vicente, C.; Legaz, M. Inhibition by substrates of a coniferyl alcohol dehydrogenase purified from sugarcane stalks (2019), Curr. Enzyme Inhib., 15, 206-214 .
[Yang 2018] Yang, D.D.; de Billerbeck, G.M.; Zhang, J.J.; Rosenzweig, F.; Francois, J.M. Deciphering the origin, evolution, and physiological function of the subtelomeric aryl-alcohol dehydrogenase gene family in the yeast Saccharomyces cerevisiae (2018), Appl. Environ. Microbiol., 84, e01553-17 .